OTOA (Homo sapiens): relations recorded in Comparative Toxicogenomics Database
This database curates links between chemicals and genes. Its gene-to-gene pairs are inferred by rule, often only because both genes are linked to the same chemical, so the cited papers may not show a direct effect.

OTOA has its state changed by CXCL8 [PMID 25435355, 28238931]; HSPA1A [PMID 25435355, 31730894].
OTOA is affected by CGP 52608 [PMID 28238834]; aflatoxin B1 [PMID 21641981, 27153756, 30157460]; aristolochic acid A [PMID 33212167]; benzo[a]pyrene [PMID 21871943, 22316170, 25435355, 27901495]; benzo[e]pyrene [PMID 30157460]; endosulfan [PMID 26615145]; ethylparaben [PMID 37690743]; methapyrilene [PMID 30157460]; urethane [PMID 28818685].
OTOA is in a complex with RORA.